Possible Homo sapiens genes, matched automatically to the figure's text: BMPER, SNAI2, GNB1, RACK1, ID3, PCCA, BMPR2, ACVR2B, BAMBI, NOG, FST

Caption: Analysis of BMP signaling processes in ERK1MO and ERK2MO gene expression profiles. The BMP signaling pathways has been overlaid with gene-expression colour criterion and ratios of gene-expression from the program GenMAPP: yellow = up-regulated by ERK1MO (ratio > 1), blue = down-regulated by ERK1MO (ratio <1), red = up-regulated by ERK2MO (ratio > 1), green = down-regulated by ERK2MO (ratio <1), gray = gene is not present on the Agilent zebrafish 22k microarrays or in the GenMAPP database, white = not significantly changed. The genes that were affected in their expression in both ERK1 and ERK2 morphants show multicolored gene-boxes with the expression ratios for both conditions depicted on the right of the gene; the ration for ERK1 knockdown at the top and ERK2 knockdown below. At the right side of the figure a list of responsive target-genes is listed for the BMP signaling pathway. The bottom right of the figure shows a small representation of the predicted BMP signaling activity (dark gray) in the wild type embryos, based on the potential range of signals and the expression patterns and range of antagonists adopted from Schier and Talbot (2005), late blastula stage, lateral view, dorsal to right and animal pole to top.
Paper: ERK1 and ERK2 MAPK are key regulators of distinct gene sets in zebrafish embryogenesis. SF Gabby Krens, et al. BMC Genomics. 2008;9:196-196. PMC2390552, F9
Pathway figure: Analysis of BMP signaling processes in ERK1MO and ERK2MO gene expression profiles
